Reaction: NADH (MNXM10) + benzylideneacetone (MNXM731025) = Unknown (MNXM1104963) + NAD(+) (MNXM8)
Not balanced or not checked.

The same reaction in each source database:
- SABIO-RK: NADH + Benzalacetone = Unknown + NAD+

Names: carbonyl reductase (NADPH)
EC numbers: 1.1.1.184 (carbonyl reductase (NADPH))
Source identifiers: SABIO-RK 9937
MetaNetX MNXR134128
